Reaction: 1,2-Diacyl-sn-glycerol (1-(11Z)-octadecenoyl,2-(9Z)-octadecenoyl, 18:1(11Z)/18:1(9Z)) (MNXM145566) + 1-(11Z)-octadecenoyl,2-(9Z)-octadecenoyl-sn-glycerol 3-phosphate (MNXM145677) = Triacylglycerol (18:1(11Z)/18:1(9Z)/18:1(9Z)) (MNXM728169) + 1-(11E-octadecenoyl)-sn-glycero-3-phosphate (MNXM732145)
Not balanced or not checked.
Compounds:
- 1,2-Diacyl-sn-glycerol (1-(11Z)-octadecenoyl,2-(9Z)-octadecenoyl, 18:1(11Z)/18:1(9Z)) (MNXM145566; biggM:12dgr18111Z1819Z)
- 1-(11Z)-octadecenoyl,2-(9Z)-octadecenoyl-sn-glycerol 3-phosphate (MNXM145677; biggM:pa18111Z1819Z)
- Triacylglycerol (18:1(11Z)/18:1(9Z)/18:1(9Z)) (MNXM728169; biggM:tag18111Z1819Z1819Z)
- 1-(11E-octadecenoyl)-sn-glycero-3-phosphate (MNXM732145; slm:000020617), C21H39O7P, charge -2, SMILES CCCCCC/C=C/CCCCCCCCCC(=O)OC[C@@H](O)COP(=O)([O-])[O-]

The same reaction in each source database:
- BiGG: 1-octadec-11-enoyl-sn-glycerol 3-phosphate + Triacylglycerol (18:1(11Z)/18:1(9Z)/18:1(9Z)) = 1,2-Diacyl-sn-glycerol (1-(11Z)-octadecenoyl,2-(9Z)-octadecenoyl, 18:1(11Z)/18:1(9Z)) + 1-(11Z)-octadecenoyl,2-(9Z)-octadecenoyl-sn-glycerol 3-phosphate

Names: Phospholipid: diacylglycerol acyltransferase (18:1(9Z))

Source identifiers: BiGG PLDAGAT18111Z1819Z1819Z3
MetaNetX MNXR102944
